Text mining of the figure suggests these Homo sapiens genes: SRC, RHO, MST1, AMOT, LATS1, LATS2, VGLL4, SAV1
Text mining of the figure suggests these Mus musculus genes: Src, Rho, Mst1, Amot, Lats1, Lats2, Vgll4, Sav1

Caption: The mammalian Hippo pathway and its regulation by cell-cell and cell-matrix contact. MST1/2, MAP4Ks and LATS1/2 kinases are activated by phosphorylation. YAP/TAZ are inhibited by LATS dependent phosphorylation, which promotes YAP/TAZ cytoplasmic localization and degradation. STRIPAK inhibits MST and MAP4Ks by dephosphorylation. ECM acts via integrin to modulate the Hippo pathway. Cell-cell contact signal is detected by adherens junction and tight junction and mediated by AMOT family protein to stimulate Hippo signaling. In the absence of nuclear YAP/TAZ, VGLL4 binds TEAD to repress transcription.
Paper: Hippo signaling in embryogenesis and development. Zhengming Wu, et al. Trends Biochem Sci. ;46(1):51-63. PMC7749079, F1
Pathway figure: Hippo signaling in embryogenesis and development
